Curated chemical-gene interactions, Comparative Toxicogenomics Database
Organism: organism not stated

The compound results in decreased activity of protein:
- ACHE (PMID 21237238)

Compound: Monocrotophos (MeSH D008999)
